Physiome JSim model: Comp1Decay_0

MODEL NUMBER: 0240 MODEL NAME: Comp1Decay SHORT DESCRIPTION: One compartment with decay of substance, a first order process. End of model FIGURE:
_____________________________ | C(t) | | V(volume) G(consumption) | | instantaneously well mixed | |_____________________________|
DETAILED DESCRIPTION:
A compartment model has a volume and a concentration of a substance. The product of the volume and the concentration is a quantity of material. The change in the quantity is described by mass balance equations.
The volume is usually designated as V, the concentration as C, and the amount of material as Q. The change in concentration, dQ/dt is governed by sources (which add material to Q) and sinks which subtract material from Q. A source will be a positive quantity. A sink will be a negative quantity. The change in Q can be written as
dQ/dt = d(V*C)/dt = C*dV/dt+V*dC/dt.
Assuming V is constant,
dQ/dt = V*dC/dt.
The ODE equation describing the first order decay process is given as
V*dC/dt = -G*C, which is usually rewritten as
dC/dt = -(G/V)*C, after dividing both sides by the volume.
The term on the right hand side is a sink term. It is negative and removes material from the compartment.
KEY WORDS: compartment, compartmental, decay, first order process, Tutorial
REFERENCES: None.
REVISION HISTORY:
JSim SOFTWARE COPYRIGHT AND REQUEST FOR ACKNOWLEDGMENT OF USE:
JSim software was developed with support from NIH grants HL088516, and HL073598. Please cite these grants in any publication for which this software is used and send one reprint of published abstracts or articles to the address given below. Academic use is unrestricted. Software may be copied so long as this copyright notice is included.
Contact Information:
The National Simulation Resource, Director J. B. Bassingthwaighte, Department of Bioengineering, University of Washington, Seattle, WA 98195-5061


Rules and equations
- d(C)/dt = G / V * C * (-1)
- Q = C * V

Parameters
C mM; V = 2 ml; C0 = 1 mM; G = 1 ml/s

Initial assignments
- C = C0